Reaction: 21-deoxycortisol,NADPH---hemoprotein reductase:oxygen oxidoreductase (17alpha-hydroxylating, acetate-releasing)
KEGG reaction R13460

## Equation
21-Deoxycortisol + [Reduced NADPH---hemoprotein reductase] + Oxygen <=> 11beta-Hydroxyandrost-4-ene-3,17-dione + Acetate + [Oxidized NADPH---hemoprotein reductase] + H2O

## Compounds
* H2O (C00001, H2O)
* Oxygen (C00007, O2)
* Acetate (C00033, C2H4O2)
* [Reduced NADPH---hemoprotein reductase] (C03024)
* [Oxidized NADPH---hemoprotein reductase] (C03161)
* 11beta-Hydroxyandrost-4-ene-3,17-dione (C05284, C19H26O3)
* 21-Deoxycortisol (C05497, C21H30O4)

## Substrate-product pairs
* 11beta-Hydroxyandrost-4-ene-3,17-dione / 21-Deoxycortisol (RC00607)

## Pathways
* Steroid hormone biosynthesis (map00140)
* Metabolic pathways (map01100)

## Enzymes
* 4.1.2.31 Deleted entry (EC 1.14.14.32)

## Orthologs
* steroid 17alpha-monooxygenase / 17alpha-hydroxyprogesterone deacetylase (CYP17A, K00512): human CYP17A1

## References
* Kamrath C et al. Androgen excess is due to elevated 11-oxygenated androgens in treated children  with congenital adrenal hyperplasia. J Steroid Biochem Mol Biol 178:221-228 (2018) PMID:29277706
